signal peptidase I leader peptidase 1 (lepB, PA0768); also called SPASE I; lep

Organism: Pseudomonas aeruginosa PAO1
Location: Cytoplasmic Membrane
General function: proteolysis
Specific function: serine-type peptidase activity, peptidase activity

Reactions:
a peptide with a leader sequence + H2O => a peptide + a leader sequence

Gene Ontology:
Component: membrane; integral component of membrane
Function: serine-type peptidase activity; peptidase activity
Process: proteolysis